Organism: Desulfatibacillum aliphaticivorans

Sub-pathway: L-histidine from 5-phospho-alpha-D-ribose 1-diphosphate
Step 1 of 9: ATP phosphoribosyltransferase, gene hisG (Dalk_3406), UniProt B8FLE8, EC 2.4.2.17
  1-(5-phospho-beta-D-ribosyl)-ATP + diphosphate = 5-phospho-alpha-D-ribose 1-diphosphate + ATP [RHEA:18473]
  Cofactors: Mg(2+)
  Regulation: Feedback inhibited by histidine.
  Location: Cytoplasm
  Evidence for the pathway: by sequence model
Step 3 of 9: Phosphoribosyl-AMP cyclohydrolase, gene hisI (Dalk_3405), UniProt B8FLE7, EC 3.5.4.19
  1-(5-phospho-beta-D-ribosyl)-5'-AMP + H2O = 1-(5-phospho-beta-D-ribosyl)-5-[(5-phospho-beta-D-ribosylamino)methylideneamino]imidazole-4-carboxamide [RHEA:20049]
  Cofactors: Mg(2+), Zn(2+)
  Location: Cytoplasm
  Evidence for the pathway: by sequence model
Step 4 of 9: 1-(5-phosphoribosyl)-5-[(5-phosphoribosylamino)methylideneamino] imidazole-4-carboxamide isomerase, gene hisA (Dalk_3078), UniProt B8FBL5, EC 5.3.1.16
  1-(5-phospho-beta-D-ribosyl)-5-[(5-phospho-beta-D-ribosylamino)methylideneamino]imidazole-4-carboxamide = 5-[(5-phospho-1-deoxy-D-ribulos-1-ylimino)methylamino]-1-(5-phospho-beta-D-ribosyl)imidazole-4-carboxamide [RHEA:15469]
  Location: Cytoplasm
  Evidence for the pathway: by sequence model
Step 5 of 9: Imidazole glycerol phosphate synthase subunit HisF, gene hisF (Dalk_2581), UniProt B8FFL4, EC 4.3.2.10
  5-[(5-phospho-1-deoxy-D-ribulos-1-ylimino)methylamino]-1-(5-phospho-beta-D-ribosyl)imidazole-4-carboxamide + L-glutamine = D-erythro-1-(imidazol-4-yl)glycerol 3-phosphate + 5-amino-1-(5-phospho-beta-D-ribosyl)imidazole-4-carboxamide + L-glutamate + H(+) [RHEA:24793]
  Location: Cytoplasm
  Evidence for the pathway: by sequence model

Pathway: L-histidine biosynthesis (amino-acid biosynthesis) in Desulfatibacillum aliphaticivorans.
